Curated chemical-gene interactions, Comparative Toxicogenomics Database
Organism: Mus musculus

The compound results in increased expression of protein:
- Hmox1 (PMID 24003391)

Interactions in context:
- the compound promotes the reaction [Lipopolysaccharides results in increased expression of HMOX1 protein] (PMID 24003391)
- Dinoprostone inhibits the reaction [the compound promotes the reaction [Lipopolysaccharides results in increased expression of HMOX1 protein]] (PMID 24003391)
- the compound inhibits the reaction [Lipopolysaccharides results in increased expression of PTGS2 protein] (PMID 24003391)
- Dinoprostone inhibits the reaction [the compound inhibits the reaction [Lipopolysaccharides results in increased expression of PTGS2 protein]] (PMID 24003391)
- the compound inhibits the reaction [Lipopolysaccharides affects the localization of RELA protein] (PMID 24003391)
- Dinoprostone inhibits the reaction [the compound inhibits the reaction [Lipopolysaccharides affects the localization of RELA protein]] (PMID 24003391)

Effects on cell and tissue processes:
- the compound inhibits the reaction [Lipopolysaccharides results in increased positive regulation of NIK/NF-kappaB signaling], in Macrophages, Cell Line (PMID 24003391)
- Dinoprostone inhibits the reaction [the compound inhibits the reaction [Lipopolysaccharides results in increased positive regulation of NIK/NF-kappaB signaling]], in Macrophages, Cell Line (PMID 24003391)

Compound: copper protoporphyrin IX (MeSH C092553)
